One subsystem of iNRG857_1313, a genome-scale metabolic model of Escherichia coli O83:H1 str. NRG 857C: 3 reactions and 5 genes.

reaction | equation | compartment | EC | gene rule | PMID
D Galactosamine transport via PEPPyr  periplasm | D Galactosamine [periplasm] + Phosphoenolpyruvate [cytosol] → D Galactosamine 6 phosphate [cytosol] + Pyruvate [cytosol] | several | - | NRG857_15575 and NRG857_15595 and NRG857_15600 and NRG857_15605 | -
N Acetyl D Galactosamine 6 phosphate isomerase | D Galactosamine 6 phosphate + H2O → Ammonium + D-Tagatose 6-phosphate | cytosol | 5.3.1.- | NRG857_15610 | -
D Galactosamine 6 phosphate isomerase | N Acetyl D galactosamine 6 phosphate + H2O → D Galactosamine 6 phosphate + Ammonium | cytosol | - | NRG857_15610 | -

Genes: NRG857_15610, NRG857_15575, NRG857_15595, NRG857_15600, NRG857_15605

Subsystem: Alternate Carbon source